Serine/threonine-protein kinase PKH1 (PKH1, UniProt Q03407)

Organism: Saccharomyces cerevisiae S288C
EC: 2.7.11.1

Regulation
Serine/threonine-protein kinase PKH1 activates (+) Phosphorylated protein kinase C-like 1

Function
Activates YPK1 by phosphorylating of a threonine residue.